Ortholog: succinate dehydrogenase (ubiquinone) subunit 4
KEGG ortholog K25801
Symbol: SDH4

## Reactions catalysed
  Quinone + Succinate <=> Hydroquinone + Fumarate (R02164)

## Pathways
  Citrate cycle (TCA cycle) (map00020)
  Oxidative phosphorylation (map00190)
  Metabolic pathways (map01100)
  Biosynthesis of secondary metabolites (map01110)
  Microbial metabolism in diverse environments (map01120)
  Carbon metabolism (map01200)

## Modules
  Citrate cycle (TCA cycle, Krebs cycle) (M00009)
  Citrate cycle, second carbon oxidation, 2-oxoglutarate => oxaloacetate (M00011)
  Succinate dehydrogenase (ubiquinone) (M00148)

## Genes in model organisms
  Arabidopsis thaliana (thale cress): SDH4
  Oryza sativa japonica (Japanese rice): SDH4, 4338591

## References
  Giege P et al. Complex II subunit 4 (sdh4) homologous sequences in plant mitochondrial genomes. Curr Genet 34:313-7 (1998) PMID:9799365
  Figueroa P et al. The four subunits of mitochondrial respiratory complex II are encoded by multiple nuclear genes and targeted to mitochondria in Arabidopsis thaliana. Plant Mol Biol 50:725-34 (2002) doi:10.1023/a:1019926301981
